Dlg2 (MGI:MGI:1344351)
Organism: Mus musculus
Type: Gene Ontology causal activity model

Annotated activities:
- Dlg2 has kinase binding [sequence orthology: PMID 21119615]
- Dlg2 acts causally upstream of or within chemical synaptic transmission [mutant phenotype: PMID 12890763]
- Dlg2 acts causally upstream of or within sensory perception of pain [mutant phenotype: PMID 12890763]
- Dlg2 has protein binding; input Lrrc4c [physical interaction: PMID 16980967]
- Dlg2 has protein binding; input Abtb3 [physical interaction: PMID 37261953]
- Dlg2 has protein binding; input Lrrc4 [physical interaction: PMID 16980967]
- Dlg2 has protein binding; input Shisa9 [physical interaction: PMID 24498314]
- Dlg2 has protein binding; input Sorcs3 [physical interaction: PMID 24069373]
- Dlg2 has protein binding; input Lrrc4b [physical interaction: PMID 16980967]
Other statements:
- A0A2L2P595 (located in cytoplasm) [direct assay: PMID 29703139]
- A0A2L2P595 (located in nucleus) [direct assay: PMID 29703139]
- Dlg2 (located in cell junction (part of embryo endoderm)) [direct assay: PMID 21920314]
- Dlg2 (located in cell junction (part of embryo mesoderm)) [direct assay: PMID 21920314]
- Dlg2 (located in cytoplasm (part of adipocyte)) [direct assay: PMID 29703139]
- Dlg2 (located in cytoplasm) [direct assay: PMID 29703139]
- Dlg2 (located in juxtaparanode region of axon (part of sciatic nerve; part of neuron)) [direct assay: PMID 19109503]
- Dlg2 (located in juxtaparanode region of axon) [sequence orthology: GO_REF:0000008]
- Dlg2 (located in nucleus (part of adipocyte)) [direct assay: PMID 29703139]
- Dlg2 (located in plasma membrane (part of adipocyte)) [direct assay: PMID 29703139]
- Dlg2 (located in plasma membrane) [direct assay: PMID 29703139]
- Dlg2 (located in postsynaptic density) [direct assay: PMID 17114649]
- Dlg2 (located in postsynaptic membrane) [direct assay: PMID 12890763]